SynGO synapse annotation of Kctd16
GO-CAM causal activity model. Organism: Rattus norvegicus.
Rationale: Figure 1: identification of KCTD8, KCTD12, KCTD12B and KCTD16 as subunits of native GABAB receptors by AP+ MS of both GABAB1 and GABAB2 receptors. No KCTD-specific peptides were detected in affinity purifications with anti-GABAB1 and anti-GABAB2 from brains of GABAB1 and GABAB2 knockout mice, respectively. Co-assembly of the identified KCTD proteins with native GABAB receptors was further corroborated by reverse affinity purifications (Supplementary Fig. 3C + 6) and western blot analysis of native gel separations of brain membrane fractions (Fig. 1C) Figure 4b: Experiments in CHO cells, co-expressing co-expressing GABAB, Kir3.1/3.2 channels and the different KCTD proteins. GABAB-activated Kir3 currents elicited by 25-s applications of baclofen the pronounced differences in kinetics upon expression of KCTD16 compared to without. Figure 4c: KCDT16 significantly influenced the agonist concentration dependence of the GABAB responses as determined by apparent dose- response relationships with baclofen. Taken together, the paper demonstrates that KCTD proteins endow GABAB receptors with subtype-specific properties of their G-protein signalling, regulating the the activity of voltage-gated calcium and inward-rectifier potassium channels. As KCTD16 GABAB receptors, Kir3 channels and CaV channels all localize to both the pre- and postsynaptic membrane, the GO-term "G protein-coupled neurotransmitter receptor activity involved in regulation of postsynaptic membrane potential" was selected, as well as "G protein-coupled neurotransmitter receptor activity involved in regulation of presynaptic membrane potential" (annotation #5575). Experimental description: "To test whether co-assembled KCTD proteins alter the functional properties of GABAB receptors, GABAB(1,2) or GABAB(1,2)-KCTD heteromultimers were co-expressed in Xenopus oocytes or Chinese hamster ovary (CHO) cells together with the Gbc-regulated effector ion channels Kir3 or Cav2.1/Cav2.2 (corresponding to P/Q-type and N-type channels)." "Finally, the KCTD effects were examined in cultured hippocampal neurons, which show robust Kir3-mediated GABAB responses18 and express KCTD proteins 8, 12 and 16 (Supplementary Fig. 11)." Genebank accession number peptide identified by MS: XP_225971.4 (Supplementary Figure 4)
Gene products: Kctd16

Annotated activities:
1. G protein-coupled neurotransmitter receptor activity, enabled by Kctd16 [cell-based assay, direct assay, electrophysiology assay, over expression analysis: PMID 20400944]